Keratan sulfate
KEGG compound C00573
Also called: Kerato sulfate; Keratan 6'-sulfate; Keratan; Kerato 6'-sulfate

## Properties
- Formula: (C28H46N2O29S3)n

## Reactions
- 3'-Phosphoadenylyl sulfate + Keratan sulfate <=> Adenosine 3',5'-bisphosphate + Keratan sulfate (R03553, EC 2.8.2.21)
- Keratan sulfate + H2O <=> Keratan sulfate + G01945 (R07805, EC 3.2.1.103)

## Pathways
- Glycosaminoglycan degradation (map00531)
- Metabolic pathways (map01100)
- Proteoglycans in cancer (map05205)

## Modules
- Keratan sulfate degradation (M00079)

## Networks
- Glycosaminoglycan degradation (nt06012)

## Cross-references
- PubChem: 3852
- NIKKAJI: J402.708F
